Organism: Homo sapiens

Regulation collected from pathway and interaction resources:
1. Signalling regulators without a cited paper, each activates [this gene product]: CNR1 [Wang]
2. Signalling regulators without a cited paper, each inhibits [this gene product]: STX1A [Wang]
3. Binding partners, no direction known: CABP4 [HPRD, Lit-BM-17; PMID 15452577, 27226626]; FYN [DOMINO, SPIKE; PMID 17474147]

Intercellular roles and location: ion channel, receptor, transmembrane, transporter

Target: CACNA1F
Identifier: O60840
Protein name: Voltage-dependent L-type calcium channel subunit alpha-1F